titanium dioxide
Mytilus galloprovincialis, Comparative Toxicogenomics Database, MeSH C009495

Titanium dioxide results in increased transport of protein:
- ABCB1 (PMID 25956639)

Interactions in context:
- titanium dioxide inhibits the reaction [Cadmium Chloride results in increased expression of ABCB1 mRNA] (PMID 25956639)

Effects on cell and tissue processes:
- titanium dioxide inhibits the reaction [Cadmium Chloride results in increased cellular response to DNA damage stimulus], in Gills (PMID 25956639)
- titanium dioxide inhibits the reaction [Cadmium Chloride results in increased glutathione transferase activity], in Gills (PMID 25956639)
- [titanium dioxide co-treated with Cadmium Chloride] results in increased nitric oxide biosynthetic process, in Gills (PMID 25956639)
- titanium dioxide results in increased nitric oxide biosynthetic process, in Gills (PMID 25956639)
